Pathway figure: METs in cancer immunotherapy
Paper: Macrophage Extracellular Traps in Immunity and Cancer. Junyao Li, et al. Adv Sci (Weinh). 2026 Jun;13(35). PMC13292171, F6

Caption: The role of METs in cancer immunotherapy. METs mediate regulatory effects on cancer immunotherapy response through dynamic TME alterations. METs entrap tumor cells and promote angiogenesis, forming a physical barrier that impedes the infiltration of immune cells (e.g., CAR‐T cells) and therapeutic agents into the tumor site. The persistent inflammatory signals and immunosuppressive factors released alongside METs induce T cell exhaustion and foster an immunosuppressive microenvironment, thereby attenuating the response to immunotherapy. Conversely, METs act synergistically to enhance cancer immunotherapeutic outcomes. The chromatin released during METosis can be internalized by immune cells, activating the cGAS‐STING pathway and promoting IFN production, which amplifies innate immune responses. Additionally, METs may serve as scaffolds for tumor antigen presentation and induce endoplasmic reticulum stress leading to CALR overexpression, thereby promoting dendritic cell recognition and phagocytosis of tumor cells. These mechanisms ultimately enhance the systemic immune activation elicited by cancer immunotherapies such as oncolytic viruses. Created in https://BioRender.com
